Curated chemical-gene interactions, Comparative Toxicogenomics Database
Organism: Mus musculus

The compound results in increased expression of protein:
- Il6, Tnf (PMID 25396421)

The compound results in decreased phosphorylation of protein:
- Stat3 (PMID 25396421)

Interactions in context:
- the compound inhibits the reaction [Galantamine inhibits the reaction [APP protein modified form results in decreased expression of CHRNA7 protein]] (PMID 25881725)
- the compound inhibits the reaction [N-(1-azabicyclo(2.2.2)oct-3-yl)furo(2,3-c)pyridine-5-carboxamide inhibits the reaction [APP protein modified form results in decreased expression of CHRNA7 protein]] (PMID 25881725)
- the compound inhibits the reaction [Varenicline results in increased expression of CD36 mRNA] (PMID 28202387)
- the compound inhibits the reaction [Varenicline results in increased expression of CD36 protein] (PMID 28202387)
- CHRNA3 protein affects the susceptibility to the compound (PMID 19098233)
- CHRNA5 protein affects the susceptibility to the compound (PMID 19098233)
- CHRNA7 protein affects the susceptibility to the compound (PMID 19098233)
- the compound binds to and results in decreased activity of CHRNA7 protein (PMID 19498423)
- [the compound binds to and results in decreased activity of CHRNA7 protein] which results in decreased susceptibility to Nicotine (PMID 11893908)
- the compound inhibits the reaction [N-(1-azabicyclo(2.2.2)oct-3-yl)furo(2,3-c)pyridine-5-carboxamide inhibits the reaction [Estradiol affects the expression of IL1B mRNA]] (PMID 27766701)
- the compound inhibits the reaction [4-naphthalene-1-yl-3a,4,5,9b-tetrahydro-3-H-cyclopenta(c)quinoline-8-sulfonic acid amide inhibits the reaction [lipopolysaccharide, E coli O55-B5 results in increased expression of ITGAM mRNA]] (PMID 28867753)
- the compound inhibits the reaction [Varenicline results in increased phosphorylation of MAPK1 protein] (PMID 28202387)
- the compound inhibits the reaction [Varenicline results in increased phosphorylation of MAPK3 protein] (PMID 28202387)
- the compound inhibits the reaction [4-naphthalene-1-yl-3a,4,5,9b-tetrahydro-3-H-cyclopenta(c)quinoline-8-sulfonic acid amide inhibits the reaction [lipopolysaccharide, E coli O55-B5 results in increased expression of NFKBIA mRNA]] (PMID 28867753)
- the compound inhibits the reaction [Varenicline results in increased expression of OLR1 mRNA] (PMID 28202387)
- the compound inhibits the reaction [Varenicline results in increased expression of OLR1 protein] (PMID 28202387)
- the compound inhibits the reaction [Varenicline results in increased phosphorylation of RELA protein] (PMID 28202387)

Effects on cell and tissue processes:
- the compound analog inhibits the reaction [PNU-282987 results in decreased behavioral response to formalin induced pain], in Foot (PMID 28606623)
- the compound results in increased pilomotor reflex, in Hair (PMID 19098233)
- the compound inhibits the reaction [APP protein modified form results in increased positive regulation of neuron death], in Hippocampus, Neurons, Cells, Cultured (PMID 25959067)
- the compound results in decreased positive regulation of response to drug, in Colon, Intestinal Mucosa (PMID 25837923)
- [the compound results in decreased positive regulation of response to drug] which results in decreased susceptibility to Tropisetron, in Colon, Intestinal Mucosa (PMID 25837923)
- the compound inhibits the reaction [Nicotine results in increased transepithelial transport], in Trachea, Epithelium (PMID 21852683)
- the compound inhibits the reaction [[Nicotine results in increased transepithelial transport] which results in increased transport of Chlorides], in Trachea, Epithelium (PMID 21852683)
- the compound inhibits the reaction [[Nicotine results in increased transepithelial transport] which results in increased transport of Potassium], in Trachea, Epithelium (PMID 21852683)

Compound: methyllycaconitine (MeSH C054634)
